Organism: Homo sapiens
Source: iPTMnet

Substrates (phosphorylation sites) (1):
- PDHA1 (pyruvate dehydrogenase E1 subunit alpha 1): S293 (PRO); S300 (PRO); PMID 11485553, 19341700, 7782287

Enzyme: PR:Q15120
